bornyl caffeate
Rattus norvegicus, Comparative Toxicogenomics Database, MeSH C115950

Bornyl caffeate results in increased expression of:
- Bax (PMID 24907532)

Bornyl caffeate results in decreased expression of:
- Bcl2l2 (PMID 24907532)

Bornyl caffeate results in increased activity of protein:
- Casp3 (PMID 24907532)

Bornyl caffeate results in increased cleavage of protein:
- Parp1 (PMID 24907532)

Effects on cell and tissue processes:
- Acetylcysteine inhibits the reaction [bornyl caffeate results in increased apoptotic process], in PC12 Cells (PMID 24907532)
- Ascorbic Acid inhibits the reaction [bornyl caffeate results in increased apoptotic process], in PC12 Cells (PMID 24907532)
- bornyl caffeate results in increased apoptotic process, in PC12 Cells (PMID 24907532)
- Glutathione inhibits the reaction [bornyl caffeate results in increased apoptotic process], in PC12 Cells (PMID 24907532)
- bornyl caffeate results in decreased cell population proliferation, in PC12 Cells (PMID 24907532)
- bornyl caffeate results in decreased glutathione biosynthetic process, in PC12 Cells (PMID 24907532)
- Acetylcysteine inhibits the reaction [bornyl caffeate results in increased JUN kinase activity], in PC12 Cells (PMID 24907532)
- Ascorbic Acid inhibits the reaction [bornyl caffeate results in increased JUN kinase activity], in PC12 Cells (PMID 24907532)
- bornyl caffeate results in increased JUN kinase activity, in PC12 Cells (PMID 24907532)
- Glutathione inhibits the reaction [bornyl caffeate results in increased JUN kinase activity], in PC12 Cells (PMID 24907532)
- Acetylcysteine inhibits the reaction [bornyl caffeate results in increased MAP kinase activity], in PC12 Cells (PMID 24907532)
- Ascorbic Acid inhibits the reaction [bornyl caffeate results in increased MAP kinase activity], in PC12 Cells (PMID 24907532)
- bornyl caffeate results in increased MAP kinase activity, in PC12 Cells (PMID 24907532)
- Glutathione inhibits the reaction [bornyl caffeate results in increased MAP kinase activity], in PC12 Cells (PMID 24907532)
- Acetylcysteine inhibits the reaction [bornyl caffeate affects regulation of mitochondrial membrane potential], in PC12 Cells (PMID 24907532)
- Ascorbic Acid inhibits the reaction [bornyl caffeate affects regulation of mitochondrial membrane potential], in PC12 Cells (PMID 24907532)
- bornyl caffeate affects regulation of mitochondrial membrane potential, in PC12 Cells (PMID 24907532)
- Glutathione inhibits the reaction [bornyl caffeate affects regulation of mitochondrial membrane potential], in PC12 Cells (PMID 24907532)
- bornyl caffeate results in increased superoxide anion generation, in PC12 Cells (PMID 24907532)
